Relations of Homo sapiens TRIM50 in Comparative Toxicogenomics Database, through Pathway Commons

TRIM50 is affected by S-(1,2-dichlorovinyl)-L-cysteine [PMID 35811015]; benzo[a]pyrene [PMID 27901495]; birabresib [PMID 35486664]; bis(2-ethylhexyl) phthalate [PMID 31163220]; cyclosporin A [PMID 25562108]; lipopolysaccharide [PMID 35811015]; propanal [PMID 26079696]; resorcinol [PMID 22623647]; silicon dioxide [PMID 25895662]; tris(2-butoxyethyl) phosphate [PMID 29024780]; valproic acid [PMID 29154799].